NFRKB
Organism: Homo sapiens
Identifier: Q6P4R8
Protein name: Nuclear factor related to kappa-B-binding protein

Regulation collected from pathway and interaction resources:
1. ATM (Serine-protein kinase ATM) acts on NFRKB [SPIKE; PMID 17525332]
2. FOXP3 (Forkhead box protein P3) regulates transcription of NFRKB [HTRIdb; PMID 20554955]
3. Binding partners, no direction known: UCHL5 [BioGRID, HINT, HuRI, IntAct, Lit-BM-17; PMID 32351584, 18922472, 19615732, 25702870, 25702872, 33961781, 25416956, 25194926, 26186194]

Intercellular roles and location: intracellular